SynGO synapse annotation of Tubb5
GO-CAM causal activity model. Organism: Mus musculus.
Rationale: This paper shows data on in utero electroporation of TUBB5 (orthologue of human TUBB) shRNA in the mouse brain. Neuronal migration in these animals is impaired. On the synapse level, Fig 5 shows that also the number of spines on apical and basal dendrites is reduced (Fig5A-C), and that the type of spine in more of the immature "thin" type, rather then the mature "mushroom" type (Fig5D-E). The same result is observed when disease mutant TUBB5-M299V are overexpressed (Fig 6). 2/11/2017 Pim - 'regulation of' selected because the effect of TUBB perturbation is rather upstream of maturing the synapses (transport, stability of anchorpoints, etc.). Experimental description: M&M: "Mice were maintained within the animal facilities at Monash University."
Gene products: Tubb5

Annotated activities:
1. activity of Tubb5 [RNAi, confocal microscopy, over expression analysis: PMID 24833723]
   part of: regulation of synapse organization (occurs in neocortex) [PMID 24833723]